Hook1 (MGI:MGI:1925213)
GO-CAM causal activity model. Organism: Mus musculus.

Annotated activities:
- Hook1 has actin binding [PMID 14668490]
- Hook1 has microtubule binding [PMID 14668490]
- Hook1 acts causally upstream of or within cytoplasmic microtubule organization (occurs in spermatid) [PMID 16540102]
- Hook1 acts causally upstream of or within Golgi organization (occurs in spermatid) [PMID 16540102]
- Hook1 acts causally upstream of or within spermatid development (occurs in sperm; occurs in testis) [PMID 12075009]
- Hook1 acts causally upstream of or within manchette assembly (occurs in spermatid) [PMID 9674995]
- Hook1 has protein binding; input Ank3; occurs in cerebellum [PMID 15823567]
- Hook1 has protein binding; input Vps18 [PMID 14668490]
Other statements:
- Hook1 (located in microtubule cytoskeleton) [PMID 12075009]